Curated chemical-gene interactions, Comparative Toxicogenomics Database
Organism: Chironomus riparius

The compound affects the expression of mRNA:
- SOD1, SOD2 (PMID 22710426)

Compound: Benzo(a)pyrene (MeSH D001564)
